OR8G1 (Homo sapiens): relations recorded in Comparative Toxicogenomics Database
Pathway Commons computed the links between genes from records about chemicals. Many just mean that two genes share a chemical or a treatment in the cited papers.

OR8G1 is affected by CGP 52608 [PMID 28238834]; aflatoxin B1 [PMID 27153756, 28458013]; crocidolite asbestos [PMID 17331233]; iron dichloride [PMID 35984750]; paracetamol [PMID 26690555].
OR8G1 is in a complex with RORA.